Pathway figure: TRF enhances mitochondrial B‐oxidation of SCFA in intestinal epithelium
Paper: Gut Lactate Boosts Ruminococcus via Histone Lactylation to Mediate Time‐Restricted Feeding Protection in Crohn's Disease. Linwen Huang, et al. Adv Sci (Weinh). 2026 Jun;13(33). PMC13271634, F3
Candidate Homo sapiens genes, from OCR of the figure and alias matching: HMGCS2, PPARA, GAPDH

Caption: TRF enhances mitochondrial β‐oxidation of SCFA in intestinal epithelium. (A) Relative abundance of fatty acids, organic acids, and SCFAs was presented as a histogram plot. (B) PCoA plot demonstrating fecal metabolites clustering (n = 5 mice). (C) Fecal metabolite levels, including butyrate, acetate, propionate, and lactate, via LC‐MS (n = 5 mice). (D) Pathway enrichment of differential fecal metabolites. (E, F) Immunoblotting analysis of PPARα and HMGCS2 protein expression and quantitative results (n = 3 mice). (G) Immunohistochemical staining of HMGCS2 in colonic epithelium (brown: HMGCS2; scale bar: 20 µm). (H) Quantitative analysis of HMGCS2‐positive stained areas. Data: Graphs represent mean ± SD. Comparisons were made by two‐tailed t‐test and one‐way ANOVA; *p < 0.05, **p < 0.01 versus the ND group. Data were combined from three independent experiments
